A biosynthetic gene cluster
Organism: Streptomyces atratus (NCBI taxon 1893)
Biosynthetic class: NRPS, Type I; PKS
Locus: LC257593.1
Annotation: completeness unknown, quality questionable.

Genes, in cluster order
rufA (BBA20948.1; 255 aa, + strand): LacI-like regulatory protein
rufB (BBA20949.1; 254 aa, - strand): alpha/beta hydrolase. predicted role: biosynthetic, additional; domains PF00561
rufC (BBA20950.1; 353 aa, + strand): cytochrome P450. predicted role: biosynthetic, additional; domains p450
rufD (BBA20951.1; 48 aa, - strand): hypothetical protein
rufE (BBA20952.1; 4823 aa, + strand): type I polyketide synthase. predicted role: biosynthetic; domain order PKS_KS(Hybrid-KS) - PKS_PP - PKS_KS(Modular-KS) - PKS_DH - PKS_KR - ACP - PKS_KS(Modular-KS) - PKS_AT - PKS_DH - PKS_ER - PKS_KR - ACP
rufF (BBA20953.1; 238 aa, + strand): thioesterase. predicted role: biosynthetic, additional; domain order Thioesterase
rufG (BBA20954.1; 33 aa, + strand): hypothetical protein
rufH (BBA20955.1; 53 aa, + strand): MbtH-like protein
rufI (BBA20956.1; 381 aa, + strand): aminotransferase. predicted role: biosynthetic, additional; domain order Aminotran_1_2
rufJ (BBA20957.1; 135 aa, + strand): hypothetical protein
rufK (BBA20958.1; 351 aa, + strand): ABC-transporter. predicted role: transport
rufL (BBA20959.1; 277 aa, + strand): ABC-transporter. predicted role: transport
rufM (BBA20960.1; 361 aa, + strand): cytochrome P450. predicted role: biosynthetic, additional; domains p450
rufN (BBA20961.1; 378 aa, + strand): nitric oxide synthase
rufO (BBA20962.1; 394 aa, + strand): cytochrome P450. predicted role: biosynthetic, additional; domains p450
rufP (BBA20963.1; 373 aa, + strand): tryptophan N-dimethylallyltransferase. predicted role: biosynthetic; domains indole_PTase
rufQ (BBA20964.1; 124 aa, + strand): hypothetical protein
rufR (BBA20965.1; 242 aa, - strand): luciferase-like monooxygenase. predicted role: biosynthetic, additional
rufS (BBA20966.1; 399 aa, + strand): cytochrome P450. predicted role: biosynthetic, additional; domains p450
rufT (BBA20967.1; 7991 aa, + strand): nonribosomal peptide synthetase. predicted role: biosynthetic; domain order AMP-binding - PCP - Condensation_LCL - AMP-binding - nMT - PCP - Condensation_LCL - AMP-binding - PCP - Condensation_LCL - AMP-binding - PCP - Condensation_LCL - AMP-binding - nMT - PCP - Condensation_LCL - AMP-binding - PCP - Condensation_LCL - AMP-binding - PCP - Thioesterase

Assembly line
Modules named Unk have no recorded position, so they may be out of order or listed twice.
Module Unk01 on rufT (NRPS type1): adenylation selecting 1-(1,1-dimethylallyl)-tryptophan [Sequence-based prediction [PMID 28774961]]
Module Unk02 on rufT (NRPS type1): adenylation selecting leucine [Sequence-based prediction [PMID 28774961]]
Module Unk03 on rufT (NRPS type1): adenylation selecting 3-nitrotyrosine [Sequence-based prediction; Knock-out studies; Mass spectrometry]
Module Unk04 on rufT (NRPS type1): adenylation selecting alanine [Sequence-based prediction [PMID 28774961]]
Module Unk05 on rufT (NRPS type1): adenylation selecting leucine [Sequence-based prediction [PMID 28774961]]
Module Unk06 on rufT (NRPS type1): adenylation selecting leucine [Sequence-based prediction [PMID 28774961]]
Module Unk07 on rufT (NRPS type1): adenylation selecting trans-2-crotylglycine [Sequence-based prediction [PMID 28774961]]

References: PMID 28774961

This cluster makes rufomycin (MIBiG BGC0001763).

Compounds
rufomycin: C54H77N9O10, 1011.5793 Da; SMILES C/C=C/C[C@H]1C(=O)N[C@H](C(=O)N([C@H](C(=O)N[C@H](C(=O)N[C@H](C(=O)N([C@H](C(=O)NC(C(=O)N1)CC(C)C)CC(C)C)C)C)CC2=CC(=C(C=C2)O)[N+](=O)[O-])CC(C)C)C)CC3=CN(C4=CC=CC=C43)C(C)(C)C=C; bioactivity: antibacterial